Organism: Xanthomonas campestris pv. campestris (strain 8004)

Member: Phospho-N-acetylmuramoyl-pentapeptide-transferase, gene mraY (XC_3512), UniProt Q4UQW8, EC 2.7.8.13
  UDP-N-acetyl-alpha-D-muramoyl-L-alanyl-gamma-D-glutamyl-meso-2,6-diaminopimeloyl-D-alanyl-D-alanine + di-trans,octa-cis-undecaprenyl phosphate = di-trans,octa-cis-undecaprenyl diphospho-N-acetyl-alpha-D-muramoyl-L-alanyl-D-glutamyl-meso-2,6-diaminopimeloyl-D-alanyl-D-alanine + UMP [RHEA:28386]
  Cofactors: Mg(2+)
  Location: Cell inner membrane; Multi-pass membrane protein
  Evidence for the pathway: by sequence model
Member: Biosynthetic peptidoglycan transglycosylase, gene mtgA (XC_1244), UniProt Q4UXB0, EC 2.4.99.28
  [GlcNAc-(1->4)-Mur2Ac(oyl-L-Ala-gamma-D-Glu-L-Lys-D-Ala-D-Ala)](n)-di-trans,octa-cis-undecaprenyl diphosphate + beta-D-GlcNAc-(1->4)-Mur2Ac(oyl-L-Ala-gamma-D-Glu-L-Lys-D-Ala-D-Ala)-di-trans,octa-cis-undecaprenyl diphosphate = [GlcNAc-(1->4)-Mur2Ac(oyl-L-Ala-gamma-D-Glu-L-Lys-D-Ala-D-Ala)](n+1)-di-trans,octa-cis-undecaprenyl diphosphate + di-trans,octa-cis-undecaprenyl diphosphate + H(+) [RHEA:23708]
  Location: Cell inner membrane; Single-pass membrane protein
  Evidence for the pathway: by sequence model
Member: UDP-N-acetylglucosamine 1-carboxyvinyltransferase, gene murA (XC_1318), UniProt Q4UX36, EC 2.5.1.7
  phosphoenolpyruvate + UDP-N-acetyl-alpha-D-glucosamine = UDP-N-acetyl-3-O-(1-carboxyvinyl)-alpha-D-glucosamine + phosphate [RHEA:18681]
  Location: Cytoplasm
  Function: Cell wall formation. Adds enolpyruvyl to UDP-N-acetylglucosamine.
  Evidence for the pathway: by sequence model
Member: UDP-N-acetylenolpyruvoylglucosamine reductase, gene murB (XC_2449), UniProt Q4UTX4, EC 1.3.1.98
  UDP-N-acetyl-alpha-D-muramate + NADP(+) = UDP-N-acetyl-3-O-(1-carboxyvinyl)-alpha-D-glucosamine + NADPH + H(+) [RHEA:12248]
  Cofactors: FAD
  Location: Cytoplasm
  Function: Cell wall formation.
  Evidence for the pathway: by sequence model
Member: UDP-N-acetylmuramate--L-alanine ligase, gene murC (XC_3509), UniProt Q4UQX1, EC 6.3.2.8
  UDP-N-acetyl-alpha-D-muramate + L-alanine + ATP = UDP-N-acetyl-alpha-D-muramoyl-L-alanine + ADP + phosphate + H(+) [RHEA:23372]
  Location: Cytoplasm
  Evidence for the pathway: by sequence model
Member: UDP-N-acetylmuramoyl-L-alanine--L-glutamate ligase, gene murD2 (XC_1375), UniProt Q4UWX9, EC 6.3.2.53
  UDP-N-acetyl-alpha-D-muramoyl-L-alanine + L-glutamate + ATP = UDP-N-acetyl-alpha-D-muramoyl-L-alanyl-L-glutamate + ADP + phosphate + H(+) [RHEA:58816]
  Location: Cytoplasm
  Evidence for the pathway: by sequence model
Member: UDP-N-acetylmuramoyl-L-alanyl-D-glutamate--2,6-diaminopimelate ligase, gene murE (XC_3514), UniProt Q4UQW6, EC 6.3.2.13
  UDP-N-acetyl-alpha-D-muramoyl-L-alanyl-D-glutamate + meso-2,6-diaminopimelate + ATP = UDP-N-acetyl-alpha-D-muramoyl-L-alanyl-gamma-D-glutamyl-meso-2,6-diaminopimelate + ADP + phosphate + H(+) [RHEA:23676]
  Cofactors: Mg(2+)
  Location: Cytoplasm
  Evidence for the pathway: by sequence model
Member: UDP-N-acetylglucosamine--N-acetylmuramyl-(pentapeptide) pyrophosphoryl-undecaprenol N-acetylglucosamine transferase, gene murG (XC_3510), UniProt Q4UQX0, EC 2.4.1.227
  di-trans,octa-cis-undecaprenyl diphospho-N-acetyl-alpha-D-muramoyl-L-alanyl-D-glutamyl-meso-2,6-diaminopimeloyl-D-alanyl-D-alanine + UDP-N-acetyl-alpha-D-glucosamine = di-trans,octa-cis-undecaprenyl diphospho-[N-acetyl-alpha-D-glucosaminyl-(1->4)]-N-acetyl-alpha-D-muramoyl-L-alanyl-D-glutamyl-meso-2,6-diaminopimeloyl-D-alanyl-D-alanine + UDP + H(+) [RHEA:31227]
  Location: Cell inner membrane; Peripheral membrane protein; Cytoplasmic side
  Evidence for the pathway: by sequence model

Pathway: peptidoglycan biosynthesis (cell wall biogenesis) in Xanthomonas campestris pv. campestris (strain 8004).
